Androstanedione (cpd00511) in ModelSEED biochemistry

formula C19H28O2, charge 0, mass 288.0; SMILES C[C@]12CCC(=O)C[C@@H]1CC[C@@H]1[C@@H]2CC[C@]2(C)C(=O)CC[C@@H]12; InChIKey RAJWOBJTTGJROA-WZNAKSSCSA-N

Synonyms: 5alpha-Androstane-3,17-dione; 5alpha-androstan-3,17-dione; 5alpha-androstane-3,17-dione; 5alpha-androstanedione; androstane-3,17-dione; dihydroandrostenedione

KEGG C00674; MetaCyc CPD-342; ChEBI 15994; BiGG andrstandn

Formed in:
- NAD + Androsterone <=> NADH + H+ + Androstanedione (rxn01793, EC 1.1.1.209, 1.1.1.213)
- NADP + Androsterone <=> NADPH + H+ + Androstanedione (rxn01794, EC 1.1.1.209, 1.1.1.213)
- NAD + Epiandrosterone <=> NADH + H+ + Androstanedione (rxn16803, EC 1.1.1.51)
- Androsterone + NAD-P-OR-NOP <=> H+ + Androstanedione + NADH-P-OR-NOP (rxn16865, EC 1.1.1.209, 1.1.1.213)
- NAD + Androstanolone <=> NADH + H+ + Androstanedione (rxn51470)
- NADP + Androstanolone <=> NADPH + H+ + Androstanedione (rxn51484)
- NADP + Epiandrosterone <=> NADPH + H+ + Androstanedione (rxn54182)
Consumed in:
- Androstanedione + A <=> Androstenedione + AH2 (rxn06053, EC 1.3.99.5)
- NADP + Androstanedione <=> NADPH + H+ + Androstenedione (rxn22407, EC 1.3.1.-)
- Androstanedione + Acceptor <=> Androstenedione + Donor-H2 (rxn48390)
- Androstanedione + Sulfur-Acceptors <=> 2 H+ + Androstenedione + Donor-H2 (rxn53063)
- Androstanedione + Sulfur-Acceptors <=> 2 H+ + Donor-H2 + 5alpha-androst-1-ene-3,17-dione (rxn53064)